Ortholog: 16S ribosomal RNA
KEGG ortholog K01977
Symbol: 16SrRNA, rrs

Pathways:
- Ribosome (map03010)

Functional classification:
- KEGG Orthology (KO) > Brite Hierarchies > Protein families: genetic information processing > Ribosome
- KEGG Orthology (KO) > Brite Hierarchies > RNA family > Non-coding RNAs
- Ribosome > Ribosomal RNAs > Prokaryotes
- Non-coding RNAs > Ribosomal RNA > Small subunit rRNA

Genes in model organisms:
- Escherichia coli K-12 MG1655: rrsH, rrsG, rrsD, rrsC, rrsA, rrsB, rrsE
- Bacillus subtilis subsp. subtilis 168: rrnO-16S, rrnH-16S, rrnB-16S, rrnD-16S, rrnI-16S, rrnG-16S, rrnE-16S, rrnA-16S, rrnJ-16S, rrnW-16S
- Mycobacterium tuberculosis H37Rv: rrs
- Pseudomonas aeruginosa PAO1: PA0668.1, PA4280.5, PA4690.5, PA5369.5
- Synechocystis sp. PCC 6803: rrn16Sa, rrn16Sb
